GKAP1 (Homo sapiens): relations recorded in Comparative Toxicogenomics Database
Gene-to-gene relations here were derived automatically, often by joining two papers through a shared chemical. They need not mean that one gene acts on the other.

GKAP1 has its expression controlled by INS [PMID 28628672]; NOG [PMID 27188386].
GKAP1 is affected by 17beta-estradiol [PMID 31614463]; 3-isobutyl-1-methyl-7H-xanthine [PMID 28628672]; 4,4'-sulfonyldiphenol [PMID 28628672]; acrylamide [PMID 32763439]; all-trans-retinoic acid [PMID 33167477]; amiodarone [PMID 19774075]; bisphenol A [PMID 36232920]; bortezomib [PMID 20977926]; cisplatin [PMID 27392435]; copper(II) sulfate [PMID 19549813]; cyclosporin A [PMID 20106945]; deoxynivalenol [PMID 31863870]; dexamethasone [PMID 28628672]; dorsomorphin [PMID 27188386]; entinostat [PMID 26272509, 27188386]; ethyl methanesulfonate [PMID 23649840]; indometacin [PMID 28628672]; methyl methanesulfonate [PMID 23649840]; nickel atom [PMID 24768652, 25583101]; panobinostat [PMID 26272509, 27188386]; paracetamol [PMID 29067470]; phenylmercury acetate [PMID 27188386]; sodium arsenite [PMID 34032870]; theophylline [PMID 18951874]; trichostatin A [PMID 24935251, 26272509, 27188386].
GKAP1 is affected by urethane [PMID 28818685]; valproic acid [PMID 19136453, 23179753, 24383497, 24935251, 25192806, 25979313 and 4 more].